RHEA:55512: cucurbitadienol + reduced [NADPH--hemoprotein reductase] + O2 = 11-hydroxycucurbitadienol + oxidized [NADPH--hemoprotein reductase] + H2O + H(+)

Left side:
- cucurbitadienol: CHEBI:62456; formula C30H50O, charge 0; SMILES CC(C)=CCC[C@@H](C)[C@H]1CC[C@@]2(C)[C@@H]3CC=C4[C@@H](CC[C@H](O)C4(C)C)[C@]3(C)CC[C@]12C
- reduced [NADPH--hemoprotein reductase]: GENERIC:11964; reactive part FMNH2 (CHEBI:57618)
- O2 [dioxygen]: CHEBI:15379; formula O2, charge 0; SMILES O=O
Right side:
- 11-hydroxycucurbitadienol [11α-hydroxycucurbitadienol]: CHEBI:138972; formula C30H50O2, charge 0; SMILES CC(C)=CCC[C@@H](C)[C@H]1CC[C@@]2(C)[C@@H]3CC=C4[C@@H](CC[C@H](O)C4(C)C)[C@]3(C)[C@H](O)C[C@]12C
- oxidized [NADPH--hemoprotein reductase]: GENERIC:11965; reactive part FMN (CHEBI:58210)
- H2O [water]: CHEBI:15377; formula H2O, charge 0; SMILES O
- H(+) [hydron]: CHEBI:15378; formula H, charge 1; SMILES [H+]
Reaction SMILES (left to right): [H][C@@]12C/C=C3/C(C)(C)[C@@H](O)CC[C@@]3([H])[C@]1(C)CC[C@@]1(C)[C@@]2(C)CC[C@]1([H])[C@H](C)CCC=C(C)C.CC1=C(C)C=C2C(=C1)NC1=C(NC(=O)NC1=O)N2C[C@H](O)[C@H](O)[C@H](O)COP(=O)([O-])[O-].O=O>>[H][C@@]12C/C=C3/C(C)(C)[C@@H](O)CC[C@@]3([H])[C@]1(C)[C@H](O)C[C@@]1(C)[C@@]2(C)CC[C@]1([H])[C@H](C)CCC=C(C)C.CC1=C(C)C=C2C(=C1)/N=C1/C(=O)[N-]C(=O)N=C1N2C[C@H](O)[C@H](O)[C@H](O)COP(=O)([O-])[O-].[H]O[H].[H+]
Status: approved, chemically balanced.
Cross-references: MetaCyc RXN-18953; KEGG R12008
Comment: RHEA:55512 part of RHEA:55508

Enzymes curated in Swiss-Prot (1 proteins, 1 organisms):
- Siraitia grosvenorii (Monk's fruit) (Momordica grosvenorii): CYP87D18, Cucurbitadienol 11-hydroxylase (K7NBR2; physiological direction left-to-right; experimental; PMID:26903528, PMID:27821754)

Literature: PMID:26903528
